pyrimidine nucleobases salvage II

Source: MetaCyc pathway diagram

Identifier: PWY-7194

Processes:
1. H2O + cytosine + H+ => ammonium + uracil
   catalysed by: CodA (needs or is activated by Fe2+) (inhibited by o-phenanthroline, phosphonocytosine, Cu2+, hydrogen peroxide, Zn2+); cytosine deaminase; CodA
2. uracil + PRPP => diphosphate + UMP
   catalysed by: AT3G53900 [plastid]; YHR128W
